Regulator: BORA
Type: protein
Organism: Homo sapiens
Identifier: Q6PGQ7
Protein name: Protein aurora borealis

Targets:
BORA up-regulates AURKA by binding. PMID 16890155
BORA up-regulates PLK1 by phosphorylation. PMID 18615013